ER Disposal Pathways in Chronic Liver Disease: Protective, Pathogenic, and Potential Therapeutic Targets
ER Disposal Pathways in Chronic Liver Disease: Protective, Pathogenic, and Potential Therapeutic Targets. Caroline C. Duwaerts, et al. Front Mol Biosci. 2021;8:804097. PMC8841999, F1

Overview of ER disposal pathways discussed: ERLAD and ERAD. ERLAD (ER lysosomal-associated degradation) and ERAD (ER associated degradation) pathways are the main degradation pathways of misfolded or aberrant proteins during chronic metabolic liver diseases. Examples of specific proteins degraded by each pathway are listed in dark grey under pathway headers, while molecules important during each step are listed to the left or right of the figure in either teal or dark blue. ERLAD can be broken into three sub-categories based on whether the process involves the autophagosomal (macro-ER-phagy), endolysosomal (micro-ER-phagy), or lysosomal (vesicular delivery) pathways. ERAD is composed of five different steps: protein recognition, targeting, retrotranslocation, ubiquitylation, and finally protein proteasomal degradation. All pathways work to degrade distressed proteins in order to return the cell to homeostasis and avoid cell death.

Candidate Homo sapiens genes, from OCR of the figure and alias matching: ATL3, TEX264, SEC62, CCPG1, STX17, VAMP8, CYP2E1, APOB, UFD1, SEL1L
Candidate Mus musculus genes, from OCR of the figure and alias matching: Atl3, Tex264, Sec62, Ccpg1, Stx17, Vamp8, Cyp2e1, Apob, Os9, Ufd1, Sel1l
